a 2-acyl-6-[alpha-D-mannosyl-(1->6)-2-phosphoethanolamine-alpha-D-mannosyl-(1->4)-alpha-D-glucosaminyl]-1-(1-radyl,2-acyl-sn-glycero-3-phospho)-1D-myo-inositol + a di-trans,poly-cis-dolichyl beta-D-mannosyl phosphate = a 2-acyl-6-[alpha-D-mannosyl-(1->2)-alpha-D-mannosyl-(1->6)-2-phosphoethanolamine-alpha-D-mannosyl-(1->4)-alpha-D-glucosaminyl]-1-(1-radyl,2-acyl-sn-glycero-3-phospho)-1D-myo-inositol + a di-trans,poly-cis-dolichyl phosphate + H(+)
Rhea reaction RHEA:61004

Left side:
- a 2-acyl-6-[alpha-D-mannosyl-(1->6)-2-phosphoethanolamine-alpha-D-mannosyl-(1->4)-alpha-D-glucosaminyl]-1-(1-radyl,2-acyl-sn-glycero-3-phospho)-1D-myo-inositol [2-acyl-6-[α-D-mannosyl-(1→6)-2-phosphoethanolamine-α-D-mannosyl-(1→4)-α-D-glucosaminyl]-1-(1-radyl,2-acyl-sn-glycero-3-phospho)-1D-myo-inositol zwitterion]: CHEBI:144036; formula C31H53N2O30P2R3, charge 0; SMILES [1*]OC[C@@H](COP(=O)([O-])O[C@@H]1[C@H](OC([3*])=O)[C@H](O)[C@@H](O)[C@H](O)[C@H]1O[C@H]1O[C@H](CO)[C@@H](O[C@H]2O[C@H](CO[C@H]3O[C@H](CO)[C@@H](O)[C@H](O)[C@@H]3O)[C@@H](O)[C@H](O)[C@@H]2OP(=O)([O-])OCC[NH3+])[C@H](O)[C@H]1[NH3+])OC([2*])=O
- a di-trans,poly-cis-dolichyl beta-D-mannosyl phosphate: POLYMER:19501; formula C26H46O9P(C5H8)n-1, charge (-1)(0)n-1; polymer of CHEBI:58211
Right side:
- a 2-acyl-6-[alpha-D-mannosyl-(1->2)-alpha-D-mannosyl-(1->6)-2-phosphoethanolamine-alpha-D-mannosyl-(1->4)-alpha-D-glucosaminyl]-1-(1-radyl,2-acyl-sn-glycero-3-phospho)-1D-myo-inositol [2-acyl-6-[α-D-mannosyl-(1→2)-α-D-mannosyl-(1→6)-2-phosphoethanolamine-α-D-mannosyl-(1→4)-α-D-glucosaminyl]-1-(1-radyl,2-acyl-sn-glycero-3-phospho)-1D-myo-inositol zwitterion]: CHEBI:144035; formula C37H63N2O35P2R3, charge 0; SMILES [1*]OC[C@@H](COP(=O)([O-])O[C@@H]1[C@H](OC([3*])=O)[C@H](O)[C@@H](O)[C@H](O)[C@H]1O[C@H]1O[C@H](CO)[C@@H](O[C@H]2O[C@H](CO[C@H]3O[C@H](CO)[C@@H](O)[C@H](O)[C@@H]3O[C@H]3O[C@H](CO)[C@@H](O)[C@H](O)[C@@H]3O)[C@@H](O)[C@H](O)[C@@H]2OP(=O)([O-])OCC[NH3+])[C@H](O)[C@H]1[NH3+])OC([2*])=O
- a di-trans,poly-cis-dolichyl phosphate: POLYMER:19498; formula C20H35O4P(C5H8)n-1, charge (-2)(0)n-1; polymer of CHEBI:57683
- H(+) [hydron]: CHEBI:15378; formula H, charge 1; SMILES [H+]
Status: preliminary, chemically balanced.
Comment: Indirect evidence by complementation studies

Enzymes curated in Swiss-Prot (5 proteins, 5 organisms):
- Bos taurus (Bovine): PIGB, GPI alpha-1,2-mannosyltransferase 3 (Q1LZA0; physiological direction left-to-right; by similarity)
- Danio rerio (Zebrafish) (Brachydanio rerio): pigb, GPI alpha-1,2-mannosyltransferase 3 (Q7SXZ1; physiological direction left-to-right; by similarity)
- Homo sapiens (Human): PIGB, GPI alpha-1,2-mannosyltransferase 3 (Q92521; physiological direction left-to-right; curator inference; PMID:8861954)
- Mus musculus (Mouse): Pigb, GPI alpha-1,2-mannosyltransferase 3 (Q9JJQ0; physiological direction left-to-right; by similarity)
- Xenopus laevis (African clawed frog): pigb, GPI alpha-1,2-mannosyltransferase 3 (Q4V7R2; physiological direction left-to-right; by similarity)

Literature: PMID:8861954, PMID:10574991
